Pathway figure: Metabolic pathway changes of main differential carbohydrates in L
Paper: Transcriptome and metabolome reveal the primary and secondary metabolism changes in Larix gmelinii seedlings under abiotic stress. Xuting Zhang, et al. BMC Plant Biol. 2024;24(NA). PMC11600854, F7
Text mining of the figure suggests these Homo sapiens genes: GATM, TWIST1, INVS, LMLN, HK1, GCK, HK2, HK3, SMS, TBX4, SEPHS1, PDSS1, WARS1, ANXA13, OLFM1, COL25A1

Caption: Metabolic pathway changes of main differential carbohydrates in L. gmelinii seedlings under different stress treatments. The asterisk represents the DAMs of VIP ≥ 1 in the three stress treatments for 15d and 30d, with * representing P < 0.05 and * * representing P < 0.01. Different colors indicate the magnitude of the metabolite in a log2 value in different comparison pairs, with purple indicating a larger value and green indicating a smaller value
